iBWG_1329: genome-scale metabolic model of Escherichia coli BW2952
A model in the BiGG Models knowledgebase.

The model has 2741 reactions, 1949 metabolites and 1328 genes. Metabolites by compartment: cytosol 1085, periplasm 479, extracellular space 385.

Subsystems (reactions, genes):
- Extracellular exchange: 384, 0
- Transport, Inner Membrane: 333, 239
- Transport, Outer Membrane Porin: 271, 7
- Glycerophospholipid Metabolism: 246, 24
- Cofactor and Prosthetic Group Biosynthesis: 228, 180
- Alternate Carbon Metabolism: 190, 172
- Nucleotide Salvage Pathway: 139, 76
- Cell Envelope Biosynthesis: 135, 54
- Inorganic Ion Transport and Metabolism: 117, 79
- Lipopolysaccharide Biosynthesis / Recycling: 71, 56
- Membrane Lipid Metabolism: 52, 15
- Oxidative Phosphorylation: 50, 90
- Transport, Outer Membrane: 47, 25
- Arginine and Proline Metabolism: 41, 40
- Murein Recycling: 36, 23
- Purine and Pyrimidine Biosynthesis: 26, 22
- Unassigned: 24, 30
- Tyrosine, Tryptophan, and Phenylalanine Metabolism: 23, 24
- tRNA Charging: 22, 23
- Glycolysis/Gluconeogenesis: 22, 32
- Threonine and Lysine Metabolism: 19, 19
- Transport Outer Membrane Porin: 18, 4
- Valine, Leucine, and Isoleucine Metabolism: 16, 15
- Murein Biosynthesis: 15, 10
- Transport: 15, 14
- Methionine Metabolism: 14, 13
- Cysteine Metabolism: 14, 25
- Citric Acid Cycle: 14, 21
- Glycine and Serine Metabolism: 14, 14
- Nitrogen Metabolism: 12, 15
- Pentose Phosphate Pathway: 12, 14
- Aromatic Acid Breakdown: 12, 12
- Pyruvate Metabolism: 11, 36
- Alanine and Aspartate Metabolism: 10, 13
- Histidine Metabolism: 10, 9
- Methylglyoxal Metabolism: 9, 8
- Folate Metabolism: 9, 10
- Anaplerotic Reactions: 8, 10
- Intracellular demand: 7, 0
- Glutamate Metabolism: 6, 10
- Transport Inner Membrane: 5, 2
- Biomass and maintenance functions: 4, 2
- Glyoxylate Metabolism: 4, 4
- Exchange: 4, 5
- Reactions with no subsystem: 4, 4
- Transport; Inner Membrane: 3, 1
- Lysine Metabolism: 3, 3
- Lipopolysaccharide Biosynthesis Recycling: 2, 6
- Alternate Carbon source: 2, 1
- penicillin breakdown: 2, 4
- Histidine metabolism: 1, 0
- Transport Outer Membrane: 1, 5
- Translation: 1, 1
- purine metabolism: 1, 1
- Tryptophan metabolism: 1, 1
- Phenylalanine Metabolism: 1, 5

Biomass reaction E. coli biomass objective function (iJO1366) - WT - with 53.95 GAM estimate: 0.000223 10-Formyltetrahydrofolate [cytosol] + 0.000223 2-Demethylmenaquinol 8 [cytosol] + 2.5e-05 [2Fe-2S] iron-sulfur cluster [cytosol] + 0.000248 [4Fe-4S] iron-sulfur cluster [cytosol] + 0.000223 5-Methyltetrahydrofolate [cytosol] + 0.000279 Acetyl-CoA [cytosol] + 0.000223 Adenosylcobalamin [cytosol] + 0.499149 L-Alanine [cytosol] + 0.000223 S-Adenosyl-L-methionine [cytosol] + 0.28742 L-Arginine [cytosol] + 0.234232 L-Asparagine [cytosol] + 0.234232 L-Aspartate [cytosol] + 54.12 ATP [cytosol] + 0.000116 Bis-molybdopterin guanine dinucleotide [cytosol] + 2e-06 Biotin [cytosol] + 0.004952 Calcium [cytosol] + 0.000223 Chorismate [cytosol] + 0.004952 Chloride [cytosol] + 0.002944 Cardiolipin (tetrahexadecanoyl, n-C16:0) [periplasm] + 0.00229 Cardiolipin (tetrahexadec-9-enoyl, n-C16:1) [periplasm] + 0.00118 Cardiolipin (tetraoctadec-11-enoyl, n-C18:1) [periplasm] + 0.000168 Coenzyme A [cytosol] + 2.4e-05 Co2+ [cytosol] + 0.008151 Core oligosaccharide lipid A [extracellular space] + 0.129799 CTP [cytosol] + 0.000674 Copper [cytosol] + 0.088988 L-Cysteine [cytosol] + 0.024805 DATP [cytosol] + 0.025612 DCTP [cytosol] + 0.025612 DGTP [cytosol] + 0.024805 DTTP [cytosol] + 0.000223 Enterochelin [cytosol] + 0.000223 Flavin adenine dinucleotide oxidized [cytosol] + 0.006388 Fe2+ [cytosol] + 0.007428 Iron (Fe3+) [cytosol] + 0.255712 L-Glutamine [cytosol] + 0.255712 L-Glutamate [cytosol] + 0.595297 Glycine [cytosol] + 0.154187 Glycogen [cytosol] + 0.000223 Reduced glutathione [cytosol] + 0.209121 GTP [cytosol] + 48.7529 H2O [cytosol] + 0.000223 Heme O [cytosol] + 0.092056 L-Histidine [cytosol] + 0.282306 L-Isoleucine [cytosol] + 0.18569 Potassium [cytosol] + 0.437778 L-Leucine [cytosol] + 3e-06 Lipoate (protein bound) [cytosol] + 0.333448 L-Lysine [cytosol] + 3.1e-05 Malonyl CoA [cytosol] + 0.149336 L-Methionine [cytosol] + 0.008253 Magnesium [cytosol] + 0.000223 5,10-Methylenetetrahydrofolate [cytosol] + 0.000658 Manganese [cytosol] + 7e-06 Molybdate [cytosol] + 7e-06 Molybdopterin cytosine dinucleotide [cytosol] + 7e-06 Molybdopterin guanine dinucleotide [cytosol] + 0.000223 Menaquinol 8 [cytosol] + 0.001345 Two linked disacharide tripeptide murein units (uncrosslinked, middle of chain) [periplasm] + 0.000605 Two disacharide linked murein units, tripeptide crosslinked tetrapeptide (A2pm->D-ala) (middle of chain) [periplasm] + 0.005381 Two linked disacharide tetrapeptide murein units (uncrosslinked, middle of chain) [periplasm] + 0.005448 Two disacharide linked murein units, tetrapeptide corsslinked tetrapeptide (A2pm->D-ala) (middle of chain) [periplasm] + 0.000673 Three disacharide linked murein units (tetrapeptide crosslinked tetrapeptide (A2pm->D-ala) & tetrapeptide corsslinked tetrapeptide (A2pm->D-ala)) (middle of chain) [periplasm] + 0.001787 Nicotinamide adenine dinucleotide [cytosol] + 4.5e-05 Nicotinamide adenine dinucleotide - reduced [cytosol] + 0.000112 Nicotinamide adenine dinucleotide phosphate [cytosol] + 0.000335 Nicotinamide adenine dinucleotide phosphate - reduced [cytosol] + 0.012379 Ammonium [cytosol] + 0.000307 Nickel [cytosol] + 0.012366 Phosphatidylethanolamine (dihexadecanoyl, n-C16:0) [cytosol] + 0.031798 Phosphatidylethanolamine (dihexadecanoyl, n-C16:0) [periplasm] + 0.009618 Phosphatidylethanolamine (dihexadec-9enoyl, n-C16:1) [cytosol] + 0.024732 Phosphatidylethanolamine (dihexadec-9enoyl, n-C16:1) [periplasm] + 0.004957 Phosphatidylethanolamine (dioctadec-11-enoyl, n-C18:1) [cytosol] + 0.012747 Phosphatidylethanolamine (dioctadec-11-enoyl, n-C18:1) [periplasm] + 0.005707 Phosphatidylglycerol (dihexadecanoyl, n-C16:0) [cytosol] + 0.004892 Phosphatidylglycerol (dihexadecanoyl, n-C16:0) [periplasm] + 0.004439 Phosphatidylglycerol (dihexadec-9-enoyl, n-C16:1) [cytosol] + 0.003805 Phosphatidylglycerol (dihexadec-9-enoyl, n-C16:1) [periplasm] + 0.002288 Phosphatidylglycerol (dioctadec-11-enoyl, n-C18:1) [cytosol] + 0.001961 Phosphatidylglycerol (dioctadec-11-enoyl, n-C18:1) [periplasm] + 0.180021 L-Phenylalanine [cytosol] + 0.000223 Protoheme [cytosol] + 0.214798 L-Proline [cytosol] + 0.03327 Putrescine [cytosol] + 0.000223 Pyridoxal 5'-phosphate [cytosol] + 0.000223 Ubiquinol-8 [cytosol] + 0.000223 Riboflavin [cytosol] + 0.209684 L-Serine [cytosol] + 0.000223 Siroheme [cytosol] + 0.004126 Sulfate [cytosol] + 0.006744 Spermidine [cytosol] + 9.8e-05 Succinyl-CoA [cytosol] + 0.000223 5,6,7,8-Tetrahydrofolate [cytosol] + 0.000223 Thiamine diphosphate [cytosol] + 0.246506 L-Threonine [cytosol] + 0.055234 L-Tryptophan [cytosol] + 0.133993 L-Tyrosine [cytosol] + 5.5e-05 Undecaprenyl diphosphate [cytosol] + 0.140101 UTP [cytosol] + 0.411184 L-Valine [cytosol] + 0.000324 Zinc [cytosol] => 53.95 ADP [cytosol] + 53.95 H+ [cytosol] + 53.9459 Phosphate [cytosol] + 0.749831 Diphosphate [cytosol]

Biomass reaction E. coli biomass objective function (iJO1366) - core - with 53.95 GAM estimate: 0.000223 10-Formyltetrahydrofolate [cytosol] + 2.6e-05 [2Fe-2S] iron-sulfur cluster [cytosol] + 0.000223 2-Octaprenyl-6-hydroxyphenol [cytosol] + 0.00026 [4Fe-4S] iron-sulfur cluster [cytosol] + 0.513689 L-Alanine [cytosol] + 0.000223 S-Adenosyl-L-methionine [cytosol] + 0.295792 L-Arginine [cytosol] + 0.241055 L-Asparagine [cytosol] + 0.241055 L-Aspartate [cytosol] + 54.1248 ATP [cytosol] + 0.000122 Bis-molybdopterin guanine dinucleotide [cytosol] + 2e-06 Biotin [cytosol] + 0.005205 Calcium [cytosol] + 0.005205 Chloride [cytosol] + 0.000576 Coenzyme A [cytosol] + 2.5e-05 Co2+ [cytosol] + 0.133508 CTP [cytosol] + 0.000709 Copper [cytosol] + 0.09158 L-Cysteine [cytosol] + 0.026166 DATP [cytosol] + 0.027017 DCTP [cytosol] + 0.027017 DGTP [cytosol] + 0.026166 DTTP [cytosol] + 0.000223 Flavin adenine dinucleotide oxidized [cytosol] + 0.006715 Fe2+ [cytosol] + 0.007808 Iron (Fe3+) [cytosol] + 0.26316 L-Glutamine [cytosol] + 0.26316 L-Glutamate [cytosol] + 0.612638 Glycine [cytosol] + 0.215096 GTP [cytosol] + 48.6015 H2O [cytosol] + 0.094738 L-Histidine [cytosol] + 0.290529 L-Isoleucine [cytosol] + 0.195193 Potassium [cytosol] + 0.019456 KDO(2)-lipid IV(A) [extracellular space] + 0.450531 L-Leucine [cytosol] + 0.343161 L-Lysine [cytosol] + 0.153686 L-Methionine [cytosol] + 0.008675 Magnesium [cytosol] + 0.000223 5,10-Methylenetetrahydrofolate [cytosol] + 0.000691 Manganese [cytosol] + 7e-06 Molybdate [cytosol] + 0.013894 Two disacharide linked murein units, pentapeptide crosslinked tetrapeptide (A2pm->D-ala) (middle of chain) [periplasm] + 0.001831 Nicotinamide adenine dinucleotide [cytosol] + 0.000447 Nicotinamide adenine dinucleotide phosphate [cytosol] + 0.013013 Ammonium [cytosol] + 0.000323 Nickel [cytosol] + 0.017868 Phosphatidylethanolamine (dihexadecanoyl, n-C16:0) [cytosol] + 0.045946 Phosphatidylethanolamine (dihexadecanoyl, n-C16:0) [periplasm] + 0.054154 Phosphatidylethanolamine (dihexadec-9enoyl, n-C16:1) [cytosol] + 0.02106 Phosphatidylethanolamine (dihexadec-9enoyl, n-C16:1) [periplasm] + 0.185265 L-Phenylalanine [cytosol] + 0.000223 Protoheme [cytosol] + 0.221055 L-Proline [cytosol] + 0.000223 Pyridoxal 5'-phosphate [cytosol] + 0.000223 Riboflavin [cytosol] + 0.215792 L-Serine [cytosol] + 0.000223 Siroheme [cytosol] + 0.004338 Sulfate [cytosol] + 0.000223 5,6,7,8-Tetrahydrofolate [cytosol] + 0.000223 Thiamine diphosphate [cytosol] + 0.253687 L-Threonine [cytosol] + 0.056843 L-Tryptophan [cytosol] + 0.137896 L-Tyrosine [cytosol] + 5.5e-05 Undecaprenyl diphosphate [cytosol] + 0.144104 UTP [cytosol] + 0.423162 L-Valine [cytosol] + 0.000341 Zinc [cytosol] => 53.95 ADP [cytosol] + 53.95 H+ [cytosol] + 53.9457 Phosphate [cytosol] + 0.773903 Diphosphate [cytosol]